# Macrolide export protein MacA (macA, b0878, UniProt P75830)

Organism: Escherichia coli K-12 MG1655
General function: response to antibiotic
Specific function: Part of the tripartite efflux system MacAB-TolC. MacA stimulates the ATPase activity of MacB by promoting the closed ATP-bound state of MacB, increases the capacity of MacB to bind macrolides such as erythromycin, and provides a physical link between MacB and TolC. When overexpressed, the system confers resistance against macrolides composed of 14- and 15-membered lactones but no or weak resistance against 16-membered ones. In addition, MacA binds tightly rough-core lipopolysaccharide (R-LPS), suggesting that the system could also transport R-LPS or a similar glycolipid.

## Gene Ontology
Function: drug export; extrinsic component of membrane; identical protein binding; integral component of membrane; plasma membrane; response to antibiotic; substrate-specific transmembrane transporter activity